VID30 (SGD:S000003196)
GO-CAM causal activity model. Organism: Saccharomyces cerevisiae S288C.

Annotated activities:
- VID30 acts in proteasome-mediated ubiquitin-dependent protein catabolic process [mutant phenotype: PMID 15358789]
- VID30 acts in negative regulation of gluconeogenesis [mutant phenotype: PMID 12686616]
- VID30 has no recorded molecular function [no data found: GO_REF:0000015]
- VID30 acts in regulation of nitrogen utilization [mutant phenotype: PMID 11356843]
Other statements:
- VID30 (located in cytoplasm) [high throughput direct assay: PMID 14562095]
- VID30 (located in nucleus) [high throughput direct assay: PMID 14562095]
- VID30 (part of GID complex) [direct assay: PMID 16872538]